RHEA:86227: N(6)-(dimethylallyl)adenosine 5'-phosphate + H2O + H(+) = dimethylallylamine + IMP

Left side:
- N(6)-(dimethylallyl)adenosine 5'-phosphate [N6-(dimethylallyl)adenosine 5'-phosphate(2−)]: CHEBI:57526; formula C15H20N5O7P, charge -2; SMILES CC(C)=CCNc1ncnc2c1ncn2[C@@H]1O[C@H](COP(=O)([O-])[O-])[C@@H](O)[C@H]1O
- H2O [water]: CHEBI:15377; formula H2O, charge 0; SMILES O
- H(+) [hydron]: CHEBI:15378; formula H, charge 1; SMILES [H+]
Right side:
- dimethylallylamine [dimethylallylammonium]: CHEBI:235458; formula C5H12N, charge 1; SMILES CC(C)=CC[NH3+]
- IMP [IMP(2−)]: CHEBI:58053; formula C10H11N4O8P, charge -2; SMILES O=c1[nH]cnc2c1ncn2[C@@H]1O[C@H](COP(=O)([O-])[O-])[C@@H](O)[C@H]1O
Reaction SMILES (left to right): CC(C)=CCNC1=NC=NC2=C1N=CN2[C@@H]1O[C@H](COP(=O)([O-])[O-])[C@@H](O)[C@H]1O.[H]O[H].[H+]>>CC(C)=CC[NH3+].O=C1NC=NC2=C1N=CN2[C@@H]1O[C@H](COP(=O)([O-])[O-])[C@@H](O)[C@H]1O
Status: approved, chemically balanced.

Enzymes curated in Swiss-Prot (6 proteins, 6 organisms):
- Homo sapiens (Human): MAPDA, N6-Methyl-AMP deaminase (Q6DHV7; physiological direction left-to-right; experimental; PMID:40840445)
- Arabidopsis thaliana (Mouse-ear cress): MAPDA, N6-mAMP deaminase (Q8LPL7; physiological direction left-to-right; by similarity)
- Bos taurus (Bovine): MAPDA, N6-Methyl-AMP deaminase (Q0VC13; physiological direction left-to-right; by similarity)
- Danio rerio (Zebrafish) (Brachydanio rerio): mapda, N6-Methyl-AMP deaminase (Q4V9P6; physiological direction left-to-right; by similarity)
- Mus musculus (Mouse): Mapda, N6-Methyl-AMP deaminase (Q80SY6; physiological direction left-to-right; by similarity)
- Xenopus laevis (African clawed frog): mapda.L, N6-Methyl-AMP deaminase-L (Q4V831; physiological direction left-to-right; by similarity)

Literature: PMID:40840445
